GTF2H4 (general transcription factor IIH, polypeptide 4, 52kDa)
Signalling relations curated in SPIKE. Organism: Homo sapiens.

- Member of: SSL2-TFIIH (complex); TFIIH (complex)